Reaction: Mycothiol + Arsenate <-> H2O + Arseno-mycothiol (SABIO-RK)

Corynebacterium glutamicum: arsenate-mycothiol transferase (EC 2.8.4.2).
  - Arsenate + Mycothiol => Arseno-mycothiol + H2O; rate law Michaelis-Menten; pH 8, 37 °C; kcat 0.2833 ± 0.02 s^-1, concentration(unknown compound) 2e-07 M, kcat/Km(Arsenate) 3.4 M^-1 s^-1, concentration(Arsenate) 0 to 0.2 M, Km(Arsenate) 0.082 ± 0.013 M, concentration(Mycothiol) 0.00047 M
Corynebacterium glutamicum: arsenate-mycothiol transferase (EC 2.8.4.2), arsC1 (P0DKS5). Source: Arsenate reductase, mycothiol, and mycoredoxin concert thiol/disulfide exchange (PMID 19286650).
  - Arsenate + Mycothiol => H2O + Arseno-mycothiol; rate law Michaelis-Menten; pH 8, 37 °C; kcat 0.5333 ± 0.03833 s^-1, Km(Arsenate) 0.142 ± 0.019 M, concentration(unknown compound) 2e-07 M, concentration(Arsenate) 0 to 0.2 M, concentration(Mycothiol) 0.00047 M, kcat/Km(Arsenate) 3.8 M^-1 s^-1
  - Arsenate + Mycothiol => Arseno-mycothiol + H2O; rate law Michaelis-Menten; pH 8, 37 °C; Km(Arsenate) 0.13 ± 0.007 M, kcat 0.6 ± 0.02167 s^-1, concentration(Mycothiol) 0.00047 M, kcat/Km(Arsenate) 4.6 M^-1 s^-1, concentration(unknown compound) 2e-07 M, concentration(Arsenate) 0 to 0.2 M
  - Arsenate + Mycothiol => Arseno-mycothiol + H2O; rate law Hill Cooperativity; pH 8, 37 °C; concentration(Mycothiol) 0.00047 M, S_half(Arsenate) 0.046 ± 0.003 M, concentration(Arsenate) 0 to 0.2 M, kcat 0.2333 ± 0.01 s^-1, Hill coefficient(Arsenate) 2.8, kcat/Km(Arsenate) 5.1 M^-1 s^-1, concentration(unknown compound) 2e-07 M
Corynebacterium glutamicum: arsenate-mycothiol transferase (EC 2.8.4.2), arsC2 (P0DKS7). Source: Arsenate reductase, mycothiol, and mycoredoxin concert thiol/disulfide exchange (PMID 19286650).
  - Mycothiol + Arsenate => H2O + Arseno-mycothiol; rate law Michaelis-Menten; pH 8, 37 °C; concentration(Arsenate) 0 to 0.2 M, kcat 0.1667 ± 0.01833 s^-1, concentration(unknown compound) 2e-07 M, kcat/Km(Arsenate) 4.6 M^-1 s^-1, concentration(Mycothiol) 0.00047 M, Km(Arsenate) 0.036 ± 0.008 M
  - Arsenate + Mycothiol => Arseno-mycothiol + H2O; rate law Hill Cooperativity; pH 8, 37 °C; kcat/Km(Arsenate) 3 M^-1 s^-1, concentration(Mycothiol) 0.00047 M, S_half(Arsenate) 0.038 ± 0.005 M, kcat 0.1167 ± 0.01 s^-1, concentration(Arsenate) 0 to 0.2 M, concentration(unknown compound) 2e-07 M, Hill coefficient(Arsenate) 1.8